3-ethyl-2-oxosuccinate (cpd34395) in ModelSEED biochemistry

formula C6H6O5, charge -2, mass 158.11; SMILES CCC(C(=O)[O-])C(=O)C(=O)[O-]; InChIKey OUGLPIHDPBRSID-UHFFFAOYSA-L

MetaCyc CPD-19492

Formed in:
- NAD + 3-Ethylmalate <=> NADH + H+ + 3-ethyl-2-oxosuccinate (rxn41873)
Consumed in:
- H+ + 3-ethyl-2-oxosuccinate => CO2 + 2-Oxovalerate (rxn43937)